# S15 regulon

Organism: Actinobacillus succinogenes 130Z
Source: RegPrecise 3
Regulator type: RNA regulatory element
Size: 1 genes in 1 operons
Method: comparative genomics reconstruction; positions are relative to the first gene's start codon

Regulated operons:
Operon rpsO
  Element: ATCGTCGCTGAATTA... at -63 (score 105.1)
  rpsO (Asuc_1812): SSU ribosomal protein S15p (S13e)

Biological process: Ribosome biogenesis
Regulator family: RF00114
Regulog: S15 - Pasteurellales
